Pathway figure: Profiling of Non-Coding Regulators and Their Targets in Epicardial Fat from Patients with Coronary Artery Disease
Paper: Profiling of Non-Coding Regulators and Their Targets in Epicardial Fat from Patients with Coronary Artery Disease. Brendin Flinn, et al. Int J Mol Sci. 2022 May;23(10):5297. PMC9141930, F6

Caption: Pathway enrichment analysis of the DEmiRNAs and DEmRNA interactions from EAT and SAT: Ingenuity Pathway Analysis (IPA) was used to perform pathway enrichment analysis on the mRNA (RNA-seq) and miRNA (microRNA microarray) that were differentially expressed in EAT compared to SAT. Targets of miRNAs relevant to cardiovascular diseases were identified after a stringent filtering process (A). mRNA targets of DEmiRNAs are shown with IPA annotations for selected cardiovascular disorders (B). Six miRNA–mRNA pairs that played a role in cardiovascular disease were identified.
